MNXR192997: reaction in the MetaNetX namespace

Reaction: UDP + (beta-D-glucosyl)6-(1->4)-2-O-methyl-beta-D-glucosyl-(1->4)-beta-D-glucosyl-O-mycofactocinone + H(+) = MMFT-7 + UDP-alpha-D-glucose
Mass and charge balanced.
Compounds:
- UDP (MNXM1102128; chebi:58223), C9H11N2O12P2, charge -3, SMILES O=C1C=CN([C@@H]2O[C@H](COP(=O)([O-])OP(=O)([O-])[O-])[C@@H](O)[C@H]2O)C(=O)N1
- (beta-D-glucosyl)6-(1->4)-2-O-methyl-beta-D-glucosyl-(1->4)-beta-D-glucosyl-O-mycofactocinone (MNXM1119526; chebi:156523), C62H97NO43, charge 0, SMILES CO[C@H]1[C@H](O[C@H]2[C@H](O)[C@@H](O)[C@H](OC3=CC=C(CC4NC(=O)C(=O)C4(C)C)C=C3)O[C@@H]2CO)O[C@H](CO)[C@@H](O[C@@H]2O[C@H](CO)[C@@H](O[C@@H]3O[C@H](CO)[C@@H](O[C@@H]4O[C@H](CO)[C@@H](O[C@@H]5O[C@H](CO)[C@@H](O[C@@H]6O[C@H](CO)[C@@H](O[C@@H]7O[C@H](CO)[C@@H](O)[C@H](O)[C@H]7O)[C@H](O)[C@H]6O)[C@H](O)[C@H]5O)[C@H](O)[C@H]4O)[C@H](O)[C@H]3O)[C@H](O)[C@H]2O)[C@@H]1O
- H(+) (MNXM1; mnx:PROTON), H, charge 1, SMILES [H+]
- MMFT-7 (MNXM1132287; metacycM:CPD-22897), C56H87NO38, charge 0, SMILES CO[C@H]1[C@H](O[C@H]2[C@H](O)[C@@H](O)[C@H](OC3=CC=C(CC4NC(=O)C(=O)C4(C)C)C=C3)O[C@@H]2CO)O[C@H](CO)[C@@H](O[C@@H]2O[C@H](CO)[C@@H](O[C@@H]3O[C@H](CO)[C@@H](O[C@@H]4O[C@H](CO)[C@@H](O[C@@H]5O[C@H](CO)[C@@H](O[C@@H]6O[C@H](CO)[C@@H](O)[C@H](O)[C@H]6O)[C@H](O)[C@H]5O)[C@H](O)[C@H]4O)[C@H](O)[C@H]3O)[C@H](O)[C@H]2O)[C@@H]1O
- UDP-alpha-D-glucose (MNXM1364019; chebi:58885), C15H22N2O17P2, charge -2, SMILES O=C1C=CN([C@@H]2O[C@H](COP(=O)([O-])OP(=O)([O-])O[C@H]3O[C@H](CO)[C@@H](O)[C@H](O)[C@H]3O)[C@@H](O)[C@H]2O)C(=O)N1
EC numbers: 2.4.1.M64

The same reaction in each source database:
- MetaCyc RXN-21259: UDP-alpha-D-glucose + MMFT-7 => MMFT-8 + UDP + H+
